Kulyashov2020 - Genome-Scale Metabolic Model for Geobacillus icigianus (BioModels BIOMD0000001091): Amino sugar and nucleotide sugar metabolism
Organism: Geobacillus icigianus
31 reactions and 52 genes.
The model assigns no subsystems; reactions are grouped by the KEGG pathway of their KEGG reaction, so a group may be only a fragment of its pathway.

1. CDPglucose 4,6-hydro-lyase (CDPGHL), EC 4.2.1.45
   CDP-glucose -> CDP-4-dehydro-6-deoxy-D-glucose + H2O  (cytosol)
   Genes: EP10_11420 and KFX32773.1
   Rhea 17154, 17156; KEGG R02426; MetaNetX MNXR96556

2. CDP-4-dehydro-3,6-dideoxy-D-glucose:NADP+ 3-oxydoreductase (R03392), EC 1.17.1.1
   CDP-4-dehydro-3,6-dideoxy-D-glucose + H2O + NADP <-> CDP-4-dehydro-6-deoxy-D-glucose + H+ + NADPH  (cytosol)
   Genes: KFX35661.1 and KFX35662.1 and KFX35664.1
   Rhea 19660; KEGG R03392; MetaNetX MNXR108140

3. CDP-4-dehydro-3,6-dideoxy-D-glucose:NAD+ 3-oxydoreductase (CDPDDGR), EC 1.17.1.1
   CDP-4-dehydro-3,6-dideoxy-D-glucose + H2O + NAD <-> CDP-4-dehydro-6-deoxy-D-glucose + H+ + NADH  (cytosol)
   Genes: KFX35661.1 and KFX35662.1 and KFX35664.1
   Rhea 19656; KEGG R03391; MetaNetX MNXR108139

4. CDP-3,6-dideoxy-D-glucose 2-epimerase (R04266), EC 5.1.3.10
   CDPparatose <-> CDPtyvelose  (cytosol)
   Genes: KFX31439.1
   Rhea 21657, 21659; KEGG R04266; MetaNetX MNXR108770, MNXR142028

5. N-Acetyl-D-glucosamine 1-phosphate 1,6-phosphomutase (ACGAMPM), EC 5.4.2.3
   N-Acetyl-D-glucosamine 6-phosphate <-> N-Acetyl-D-glucosamine1-phosphate  (cytosol)
   Genes: EP10_18365 and KFX30932.1
   KEGG R08193; MetaNetX MNXR137995, MNXR111765

6. UTP:N-acetyl-alpha-D-glucosamine-1-phosphate uridylyltransferase (UAGDPr), EC 2.7.7.23
   N-Acetyl-D-glucosamine1-phosphate + UTP <-> PPi + UDP-N-acetylglucosamine  (cytosol)
   Genes: EP10_15090
   Rhea 13512, 13510; KEGG R00416; MetaNetX MNXR138899, MNXR106519

7. UDP-N-acetyl-D-glucosamine 2-epimerase (UAG2EMA), EC 3.2.1.183, 5.1.3.14
   H2O + UDP-N-acetylglucosamine -> N-Acetyl-D-mannosamine + UDP  (cytosol)
   Genes: KFX31439.1
   Rhea 30686; KEGG R00414; MetaNetX MNXR105025

8. phosphoenolpyruvate:N-acetyl-D-mannosamine C-(1-carboxyvinyl)transferase (phosphate-hydrolysing, 2-carboxy-2-oxoethyl-forming) (ACNPLYSr), EC 4.1.3.19, 2.5.1.56
   N-Acetyl-D-mannosamine + H2O + Phosphoenolpyruvate -> Neu5Ac + Phosphate  (cytosol)
   Genes: EP10_16690 and KFX31245.1
   Rhea 19276; KEGG R01804; MetaNetX MNXR95297

9. CTP:N-acetylneuraminate cytidylyltransferase (R01117), EC 2.7.7.43
   Neu5Ac + CTP -> CMP-N-acetylneuraminate + H+ + PPi  (cytosol)
   Genes: EP10_16705
   KEGG R01117; MetaNetX MNXR95295

10. UDP-N-acetyl-D-glucosamine 4-epimerase (UAG4E), EC 5.1.3.2, 5.1.3.7
   UDP-N-acetylglucosamine <-> UDP-N-acetyl-D-galactosamine  (cytosol)
   Genes: KFX33022.1 and KFX33325.1 and EP10_10465
   KEGG R00418; MetaNetX MNXR105027

11. UDP-N-acetyl-D-glucosamine 2-epimerase (UAG2E), EC 5.1.3.14
   UDP-N-acetylglucosamine <-> UDP-N-acetyl-D-mannosamine  (cytosol)
   Genes: KFX31439.1
   Rhea 17216; KEGG R00420; MetaNetX MNXR105024, MNXR141025

12. Phosphoenolpyruvate:UDP-N-acetyl-D-glucosamine 1-carboxyvinyl-transferase (UAGCVT), EC 2.5.1.7
   Phosphoenolpyruvate + UDP-N-acetylglucosamine <-> Phosphate + UDP-N-acetylglucosamine enolpyruvate  (cytosol)
   Genes: KFX33110.1 and EP10_10315 and EP10_10100 and KFX33068.1
   Rhea 18682, 18684; KEGG R00660; MetaNetX MNXR105032

13. UDP-N-acetylmuramate:NADP+ oxidoreductase (UAPGR), EC 1.1.1.158, 1.3.1.98
   NADP + UDP-MurNAc <-> H+ + NADPH + UDP-N-acetylglucosamine enolpyruvate  (cytosol)
   Genes: KFX33844.1 and EP10_08160
   Rhea 12250, 12251; KEGG R03192; MetaNetX MNXR141027, MNXR105041

14. UTP:alpha-D-glucose-1-phosphate uridylyltransferase (YHL012W), EC 2.7.7.9
   Glucose-1-phosphate + UTP <-> PPi + UDP-glucose  (cytosol)
   Genes: EP10_02970 and EP10_02200 and KFX35772.1 and KFX36062.1
   Rhea 19892; KEGG R00289; MetaNetX MNXR100022, MNXR140068

15. UDP-glucose:NAD+ 6-oxidoreductase (UDPGDi), EC 1.1.1.22
   H2O + 2 NAD + UDP-glucose <-> 3 H+ + 2 NADH + UDPglucuronate  (cytosol)
   Genes: KFX36045.1 and EP10_02105 and KFX32629.1
   Rhea 23599, 23597; KEGG R00286; MetaNetX MNXR105063

16. UDP-glucuronate 4-epimerase (GLCURE), EC 5.1.3.6
   UDPglucuronate <-> UDPgalacturonate  (cytosol)
   Genes: EP10_18550
   Rhea 11407; KEGG R01385; MetaNetX MNXR105084

17. UDP-glucose 4-epimerase (GAL10), EC 5.1.3.2
   UDP-glucose <-> UDP-galactose  (cytosol)
   Genes: KFX33022.1 and KFX33325.1 and EP10_10465
   Rhea 22171; KEGG R00291; MetaNetX MNXR105057, MNXR138907

18. UTP:alpha-D-galactose-1-phosphate uridylyltransferase (GALTi), EC 2.7.7.10
   D-Galactose 1-phosphate + UTP <-> PPi + UDP-galactose  (cytosol)
   Genes: EP10_10470 and KFX33023.1
   KEGG R00502; MetaNetX MNXR138471, MNXR100014

19. N-Acetyl-D-glucosamine-6-phosphate amidohydrolase (AGDC_r), EC 3.5.1.25
   N-Acetyl-D-glucosamine 6-phosphate + H2O <-> Acetate + D-Glucosamine phosphate  (cytosol)
   Genes: KFX32611.1 and EP10_12000
   Rhea 22939, 22937; KEGG R02059; MetaNetX MNXR95528

20. L-glutamine:D-fructose-6-phosphate isomerase (deaminating) (GF6PTA), EC 2.6.1.16
   D-fructose-6-phosphate + L-Glutamine <-> D-Glucosamine phosphate + L-Glutamate  (cytosol)
   Genes: EP10_17805
   Rhea 13238, 13240; KEGG R00768; MetaNetX MNXR138476

21. D-glucosamine-6-phosphate aminohydrolase (ketol isomerizing) (R00765), EC 3.5.99.6
   D-Glucosamine phosphate + H2O -> D-fructose-6-phosphate + NH3  (cytosol)
   Genes: (EP10_12005 and KFX32612.1) or KFX32632.1
   KEGG R00765; MetaNetX MNXR138459

22. D-Glucosamine 1-phosphate 1,6-phosphomutase (PGAMT), EC 5.4.2.10
   D-Glucosamine1-phosphate <-> D-Glucosamine phosphate  (cytosol)
   Genes: KFX31042.1 and EP10_17815
   Rhea 23427; KEGG R02060; MetaNetX MNXR102526

23. ATP:6-deoxy-L-galactose 1-phosphotransferase (R03161), EC 2.7.1.52
   ATP + L-Fucose <-> ADP + L-Fucose 1-phosphate + H+  (cytosol)
   Genes: EP10_10970
   Rhea 13242, 13244; KEGG R03161; MetaNetX MNXR138352, MNXR140060

24. N-Acetyl-D-glucosamine 6-phosphate 2-epimerase (AMANAPE), EC 5.1.3.9
   N-Acetyl-D-glucosamine 6-phosphate <-> N-Acetylmannosamine 6-phosphate  (cytosol)
   Genes: KFX31214.1 and EP10_17475
   Rhea 25259, 25260; KEGG R02087; MetaNetX MNXR95804

25. alpha-D-Glucose 1-phosphate 1,6-phosphomutase (PGM1_2), EC 5.4.2.2, 5.4.2.5
   Glucose-1-phosphate <-> D-glucose-6-phosphate  (cytosol)
   Genes: KFX35363.1 and EP10_01870
   Rhea 23539; KEGG R08639, R00959; MetaNetX MNXR102548, MNXR140129

26. Acetyl-CoA:D-glucosamine-1-phosphate N-acetyltransferase (G1PACTr), EC 2.3.1.157
   Acetyl-CoA + D-Glucosamine1-phosphate -> N-Acetyl-D-glucosamine1-phosphate + CoA + H+  (cytosol)
   Genes: EP10_15090
   Rhea 13728; KEGG R05332; MetaNetX MNXR138455, MNXR109490

27. ATP:D-galacturonate 1-phosphotransferase (R01980), EC 2.7.1.44
   ATP + D-Galacturonate <-> ADP + D-Galacturonate 1-phosphate + H+  (cytosol)
   Genes: KFX36254.1
   Rhea 12968, 12966; KEGG R01980; MetaNetX MNXR107258

28. ATP:D-galactose 1-phosphotransferase (GAL1), EC 2.7.1.6
   ATP + Galactose <-> ADP + D-Galactose 1-phosphate + H+  (cytosol)
   Genes: KFX33021.1 and EP10_10460
   KEGG R01092; MetaNetX MNXR99985

29. D-mannose 6-phosphate 1,6-phosphomutase (SEC53), EC 5.4.2.8
   D-mannose-6-phosphate <-> D-Mannose1-phosphate  (cytosol)
   Genes: KFX36176.1 and EP10_01870 and EP10_01855
   Rhea 11143; KEGG R01818; MetaNetX MNXR101729, MNXR138640

30. GTP:alpha-D-mannose-1-phosphate guanylyltransferase (PSA1), EC 2.7.7.13
   GTP + D-Mannose1-phosphate <-> GDP-mannose + PPi  (cytosol)
   Genes: (KFX36173.1 and EP10_01855 and KFX31281.1) or (KFX36173.1 and EP10_01855 and KFX31281.1)
   Rhea 15232; KEGG R00885; MetaNetX MNXR138572, MNXR101375

31. GDP:D-mannose-1-phosphate guanylyltransferase (MAN1PT2_r), EC 2.7.7.22
   GDP + D-Mannose1-phosphate <-> GDP-mannose + Phosphate  (cytosol)
   Genes: EP10_16390 or EP10_16390
   Rhea 12908; KEGG R00883; MetaNetX MNXR101376, MNXR138573